Organism: Ectopseudomonas mendocina (strain ymp) (Pseudomonas mendocina)

Member: 8-amino-7-oxononanoate synthase, gene bioF (Pmen_4087), UniProt A4XZR8, EC 2.3.1.47
  6-carboxyhexanoyl-[ACP] + L-alanine + H(+) = (8S)-8-amino-7-oxononanoate + holo-[ACP] + CO2 [RHEA:42288]
  Cofactors: pyridoxal 5'-phosphate
  Function: Catalyzes the decarboxylative condensation of pimeloyl-[acyl-carrier protein] and L-alanine to produce 8-amino-7-oxononanoate (AON), [acyl-carrier protein], and carbon dioxide.
  Evidence for the pathway: by sequence model

Sub-pathway: biotin from 7,8-diaminononanoate
Step 2 of 2: Biotin synthase, gene bioB (Pmen_4088), UniProt A4XZR9, EC 2.8.1.6
  (4R,5S)-dethiobiotin + (sulfur carrier)-SH + 2 reduced [2Fe-2S]-[ferredoxin] + 2 S-adenosyl-L-methionine = (sulfur carrier)-H + biotin + 2 5'-deoxyadenosine + 2 L-methionine + 2 oxidized [2Fe-2S]-[ferredoxin] [RHEA:22060]
  Cofactors: [4Fe-4S] cluster, [2Fe-2S] cluster
  Function: Catalyzes the conversion of dethiobiotin (DTB) to biotin by the insertion of a sulfur atom into dethiobiotin via a radical-based mechanism.
  Evidence for the pathway: by sequence model

Pathway: biotin biosynthesis (cofactor biosynthesis) in Ectopseudomonas mendocina (strain ymp) (Pseudomonas mendocina).
